One subsystem of iETEC_1333, a genome-scale metabolic model of Escherichia coli ETEC H10407: 384 reactions.

Boundary reactions, extracellular space, both ways: D-Glucose; CO2; Co2+; Copper; H+; Fe2+; Iron (Fe3+); H2O; Calcium; Cob(I)alamin; Chloride; Nickel; O2; Zinc; Phosphate; Selenate; Selenite; Sulfate; Potassium; Tungstate; Magnesium; Manganese; Molybdate; Sodium; Ammonium.

Boundary reactions, extracellular space, leaves the system: D-Gluconate; D-Glucarate; D-Glucuronate; D-Glucuronate 1-phosphate; L-Glutamine; L-Glutamate; Glycine; D-Glyceraldehyde; Glycine betaine; Glycerol; (R)-Glycerate; Glycerol 2-phosphate; Glycerol 3-phosphate; Chloramphenicol; CMP; Glycolate; (R)-Propane-1,2-diol; GMP; Core oligosaccharide lipid A; (S)-Propane-1,2-diol; 1,4-alpha-D-glucan; 1,5-Diaminopentane; Core oligosaccharide lipid A diphosphate; Coprogen; Coprogen unloaded (no Fe(III)); L-Carnitine; D-Carnitine; Cytosine; Cu+; 2',3'-Cyclic AMP; 2',3'-Cyclic CMP; 2',3'-Cyclic GMP; 2',3'-Cyclic UMP; 2,3-diaminopropionate; Meso-2,6-Diaminoheptanedioate; 2-Dehydro-3-deoxy-D-gluconate; 3,4-Dihydroxyphenylacetaldehyde; 3 AMP; 3 CMP; Guanosine 3 phosphate; Hydrogen cyanide; Cyanate; D-Cysteine; L-Cysteine; 3-hydroxycinnamic acid; 3-Hydroxypropanoate; Cytidine; 3-(3-hydroxy-phenyl)propionate; Guanosine; 3 UMP; 4-Aminobutanoate; Deoxyadenosine; DAMP; Decanoate (n-C10:0); 4-Hydroxyphenylacetaldehyde; Oxidized glutathione; 5-Dehydro-D-gluconate; DCMP; 5-Methylthio-D-ribose; L-alanine-D-glutamate; L-alanine-D-glutamate-meso-2,6-diaminoheptanedioate; L-alanine-D-glutamate-meso-2,6-diaminoheptanedioate-D-alanine; Deoxycytidine; Dodecanoate (n-C12:0); DGMP; Deoxyguanosine; Dihydroxyacetone; L-alanine-L-glutamate; Acetate; DIMP C10H12N4O7P; Reduced glutathione; Deoxyinosine; Dimethyl sulfide; Dimethyl sulfoxide; Acetoacetate; Acetaldehyde; N-Acetyl-D-galactosamine; N-Acetyl-D-galactosamine 1-phosphate; Dopamine; GTP; Doxorubicin; DTMP; N-Acetyl-D-glucosamine; N-Acetyl-D-glucosamine 1-phosphate; N-Acetyl-D-mannosamine; DUMP; Deoxyuridine; N-Acetylmuramate; Guanine; N-Acetylneuraminate; 4-Amino-4-deoxy-L-arabinose modified core oligosaccharide lipid A; (enterobacterial common antigen)x4 core oligosaccharide lipid A; Phosphoethanolamine KDO(2)-lipid (A); Enterochelin; O-Acetyl-L-serine; Adenine; Adenosine; Adenosylcobalamin; Silver; Agmatine; Ethanolamine; Ethanesulfonate; Ethanol; D-Fructose 6-phosphate; Formaldehyde; Fe(III)dicitrate; Ferric 2,3-dihydroxybenzoylserine; 2-Oxoglutarate; Beta-Alanine; D-Alanine; L-Alanine; Fe(III)hydroxamate; D-Alanyl-D-alanine; Fe(III)hydoxamate, unloaded; Hydrogen; Ferrichrome; Ferrichrome minus Fe(III); Fe-enterobactin; D-Allose; Allantoin; AMP; N-Acetyl-D-glucosamine(anhydrous)N-Acetylmuramic acid; L-Arabinose; Generic ferrioxamine-Fe-III; Ferroxamine minus Fe(3); Arbutin; Aerobactin minus Fe3; Aerobactin; Formate; D-Fructose; Fructoselysine; D-Fructuronate; L-Fucose; Fumarate; L-Arginine; L-Ascorbate; L-Asparagine; Arsenite; L-Aspartate; Biotin; Fusidic acid; D-Glucose 1-phosphate; Butyrate (n-C4:0); Sn-Glycero-3-phosphocholine; Hydrogen peroxide; Sn-Glycero-3-phosphoethanolamine; Glycerophosphoglycerol; Sn-Glycero-3-phospho-1-inositol; Butanesulfonate; Cobinamide.

Boundary reactions, extracellular space, leaves the system: Glycerophosphoserine; D-Glucose 6-phosphate; Cadmium; Hydrogen sulfide; Cys Gly; D-Galactose; Beta D-Galactose; Choline; N,N'-diacetylchitobiose; Alpha-D-Galactose 1-phosphate; Citrate; D-Galactarate; Hepta-acylated core oligosaccharide lipid A (E. coli); D-Galactonate; L-Galactonate; Galactitol; D-Galacturonate; D-Glucosamine; Hepta-acylated KDO(2)-lipid (A); D-Glucosamine 6-phosphate; Gamma-butyrobetaine; GDP; Hexadecanoate (n-C16:0); Hexadecenoate (n-C16:1); Mercury charged 2; NMN; L-Histidine; Nitric oxide; L-Homoserine; Nitrite; Nitrate; Novobiocin; Hexanoate (n-C6:0); (O16 antigen)x4 core oligosaccharide lipid A; Hypoxanthine; Superoxide anion; L-Valine; Octadecanoate (n-C18:0); Xanthine; L-Idonate; Xanthosine 5'-phosphate; Octadecenoate (n-C18:1); Octanoate (n-C8:0); Xanthosine; Ornithine; D-Xylose; Orotate; L-Isoleucine; Phenylacetaldehyde; L-Xylulose; Phenethylamine; L-Phenylalanine; Protoheme; (R)-Pantothenate; Propionate (n-C3:0); IMP; Propanal; Phenylpropanoate; Phosphonate; L-Proline; Indole; L-Prolinylglycine; Psicoselysine; O-Phospho-L-serine; Putrescine; Myo-Inositol; Pyridoxamine; Pyridoxal; Pyridoxine; Pyruvate; Quinate; Alpha-D-Ribose 5-phosphate; Rifampin; D-Ribose; L-Rhamnose; Inosine; D-Sorbitol; D-Serine; L-Serine; Shikimate; Isethionic acid; Sulfur dioxide; Sulfite; Spermidine; Succinate; Sucrose; Sulfoacetate; D-tartrate; L-tartrate; Taurine; Thiocyanate; Thiamin; KDO(2)-lipid IV(A); L-Threonine; D-Lactate; L-Threonine O-3-phosphate; L-Lactate; Thymine; Thymidine; Trimethylamine; Trimethylamine N-oxide; Lactose; Trehalose; L-Tryptophan; Thiosulfate; Tetradecanoate (n-C14:0); Tetradecenoate (n-C14:1); Tetracycline; Tyramine; L-Tyrosine; L-Leucine; Phosphotyrosine; UDP-N-acetyl-D-glucosamine; UDP-N-acetyl-D-galactosamine; UDPglucose; UDPgalactose; KDO(2)-lipid (A); UDP-D-glucuronate; UMP; Uracil; Urea; Uridine; Cold adapted KDO(2)-lipid (A); Lipoate; L-Lysine; L-Lyxose; D-Malate; L-Malate; Maltose; Maltohexaose; Maltopentaose; Maltotriose; Maltotetraose; D-Mannose; D-Mannose 6-phosphate; 2(alpha-D-Mannosyl)-D-glycerate; Melibiose; Methanol; D-Methionine; L-Methionine; L-methionine-R-sulfoxide; L-Methionine Sulfoxide; Minocycline; Myo-Inositol hexakisphosphate; S-Methyl-L-methionine; D-Mannitol; Methanesulfonate; Nitrous oxide; Nicotinate; Salmochelin-SX.

Boundary reactions, extracellular space, leaves the system: 2-Aminoethylphosphonate; Membrane LPS mixture; 4-Hydroxyphenylacetate; 4-Aminobenzoate; Cis-Aconitate; Ferrioxamine-B; Isocitrate; O-antigen-x20-core-oligosaccharide-lipid-A; Residual-atoms-of-reaction-DMBZIDSYN; Tricarballylate; Trithionate; 4-Hydroxy-L-threonine; Ferrioxamine-E-fe; Ferrioxamine-E; Phosphoenolpyruvate; 2-3-dihydroxybenzoylserine trimer; Tetrathionate; Ribitol; Salmochelin-S2; Salmochelin-S4; D-Tagatose; Oxaloacetate; Salmochelin-S2-Fe-III; N Ribosylnicotinamide; L Cystine; 2-3-dihydroxybenzoylserine trimer-Fe-III; Aminoimidazole-riboside; 1-deoxy-D-xylulose; 3-Phospho-D-glycerate; Deoxyribose; Diacetyl C4H6O2; Ferrioxamine-B-fe; Salmochelin-S4-Fe-III; D-Glycerate 2-phosphate; Undecaprenyl diphosphate galactose-rhamnose-mannose-abequose; Formamide; Ferrioxamine-G-fe; R R 2 3 Butanediol C4H10O2; Undecaprenyl diphosphate galactose-rhamnose-mannose-abequose-acetyl; L-gulonate; Ferrioxamine-G; O6 antigen x4 core oligosaccharide lipid A; D Arabinose; Benzoate; Cellobiose; 1,3-Propanediol; D-Arabitol; Iron; KO-KDO-LIPID A; 3 Hydroxyphenylacetic acid; 3 Nitrotyramine; 6 Aminopenicillanic acid; 4 Hydroxyphenylacetic acid; Penicillin G; Phenylacetic acid; Salicin; D Galactosamine; Raffinose.

Boundary reactions, extracellular space, closed by default: Chitobiose.

Subsystem: Extracellular exchange